FMNL2 (formin-like 2)
Signalling relations curated in SPIKE. Organism: Homo sapiens.

- Interacts with: PRPF40A (IP) [PMID 15231748, 16713569]; CDC42 (Y2H) [PMID 20936779]